Transforming growth factor beta-3 proprotein (gene TGFB3, UniProt P16047, HMDBP14466)

Organism: Gallus gallus
Specific function: Transforming growth factor beta-3 proprotein: Precursor of the Latency-associated peptide (LAP) and Transforming growth factor beta-3 (TGF-beta-3) chains, which constitute the regulatory and active subunit of TGF-beta-3, respectively.Required to maintain the Transforming growth factor beta-3 (TGF-beta-3) chain in a latent state during storage in extracellular matrix (By similarity). Associates non-covalently with TGF-beta-3 and regulates its activation via interaction with 'milieu molecules', such as LTBP1 and LRRC32/GARP, that control activation of TGF-beta-3 (By similarity). Interaction with integrins results in distortion of the Latency-associated peptide chain and subsequent release of the active TGF-beta-3 (By similarity).Transforming growth factor beta-3: Multifunctional protein that regulates embryogenesis and cell differentiation and is required in various processes such as secondary palate development (By similarity). Activation into mature form follows different steps: following cleavage of the proprotein in the Golgi apparatus, Latency-associated peptide (LAP) and Transforming growth factor beta-3 (TGF-beta-3) chains remain non-covalently linked rendering TGF-beta-3 inactive during storage in extracellular matrix (By similarity). At the same time, LAP chain interacts with 'milieu molecules', such as LTBP1 and LRRC32/GARP that control activation of TGF-beta-3 and maintain it in a latent state during storage in extracellular milieus (By similarity). TGF-beta-3 is released from LAP by integrins: integrin-binding results in distortion of the LAP chain and subsequent release of the active TGF-beta-3 (By similarity). Once activated following release of LAP, TGF-beta-3 acts by binding to TGF-beta receptors (TGFBR1 and TGFBR2), which transduce signal (By similarity).
Domains: TGF_beta (PF00019), TGFb_propeptide (PF00688)

Pathways:
Cell cycle (map04110); Cellular senescence (map04218); Cytokine-cytokine receptor interaction (map04060); FoxO signaling pathway (map04068); MAPK signaling pathway (map04010); TGF-beta signaling pathway (map04350)

Associated metabolites:
TGF-beta

Gene Ontology:
Biological process: regulation of cell proliferation; positive regulation of cell proliferation; embryonic digestive tract development; response to hypoxia; negative regulation of cell proliferation; nervous system development; positive regulation of transcription, DNA-dependent; face morphogenesis; positive regulation of cell division; response to progesterone stimulus; transforming growth factor beta receptor signaling pathway; positive regulation of cell migration; positive regulation of collagen biosynthetic process; positive regulation of bone mineralization; BMP signaling pathway; spleen development; cell activation; cell-cell junction organization; positive regulation of epithelial to mesenchymal transition; SMAD protein signal transduction; salivary gland morphogenesis; ossification involved in bone remodeling; positive regulation of pathway-restricted SMAD protein phosphorylation; epithelial to mesenchymal transition involved in endocardial cushion formation; cardiac epithelial to mesenchymal transition; detection of hypoxia; mesenchyme migration; negative regulation of macrophage cytokine production
Cellular component: extracellular space; extracellular matrix
Molecular function: identical protein binding; growth factor activity; transforming growth factor beta binding; cytokine activity; type I transforming growth factor beta receptor binding; type II transforming growth factor beta receptor binding; type III transforming growth factor beta receptor binding

References:
PMID 3211158, PMID 7865129, PMID 1840616, PMID 1406706